Organism: Homo sapiens
Source: CORUM
Cell line: HEK 293T cells
Purification: anti tag coimmunoprecipitation
Reference: PMID 16899735

Subunits (2):
- CREB1 (cAMP responsive element binding protein 1): Cyclic AMP-responsive element-binding protein 1
- LMO4 (LIM domain only 4): LIM domain transcription factor LMO4; 2 copies

Complex: LMO4-CREB complex
Most probably homodimerization of LMO4 and interaction with CREB is necessary for full Ca(2+)-dependent transcription activation. This complex plays a key role in patterning thalamocortical connections during development.
Functions: calcium-mediated signaling; neurogenesis; positive regulation of DNA-templated transcription; generation of neurons
